Scheme depicts the biochemical pathway of Gaucher Disease (GD)
Increased Lyso-Gb1 Levels in an Obese Splenectomized Gaucher Disease Type 1 Patient Treated with Eliglustat: Unacknowledged Poor Compliance or Underlying Factors. Evelina Maines, et al. Metabolites. 2025 Jul;15(7). PMC12298976, F1

The scheme depicts the biochemical pathway of Gaucher Disease (GD). Enzymatic deficiency responsible for GD is marked in red. Eliglustat (marked in blue color) is a potent and specific inhibitor of the enzyme glucosylceramide synthetase (GCS) and acts as a substrate reduction therapy (SRT). SRT reduces the synthesis of glucosylceramide (also known as GL-1 or GB-1 or GlcCer)—the main substrate of β-glucocerebrosidase (GCase)—by inhibiting GCS and thus preventing the accumulation of GL-1. Beyond GL-1, several additional lipids accumulate in GD patients. One of these is the deacylated form of GL-1, glucosylsphingosine (also referred to as GlcSph, Lyso-GL1, or Lyso-Gb1), a reliable biomarker for evaluating disease severity and monitoring treatment efficacy
